Organism: Marinobacter nauticus (strain ATCC 700491 / DSM 11845 / VT8) (Marinobacter aquaeolei)

Member: GTP 3',8-cyclase, gene moaA (Maqu_3073), UniProt A1U578, EC 4.1.99.22
  GTP + AH2 + S-adenosyl-L-methionine = (8S)-3',8-cyclo-7,8-dihydroguanosine 5'-triphosphate + 5'-deoxyadenosine + L-methionine + A + H(+) [RHEA:49576]
  Cofactors: [4Fe-4S] cluster
  Evidence for the pathway: by sequence model

Pathway: molybdopterin biosynthesis (cofactor biosynthesis) in Marinobacter nauticus (strain ATCC 700491 / DSM 11845 / VT8) (Marinobacter aquaeolei).
